Prefoldin

Organism: Homo sapiens

Subunits
Prefoldin subunit 1 (PFDN1, UniProt O60925). Binds specifically to cytosolic chaperonin (c-CPN) and transfers target proteins to it. Binds to nascent polypeptide chain and promotes folding in an environment in which there are many competing pathways for nonnative proteins.
Prefoldin subunit 2 (PFDN2, UniProt Q9UHV9). Binds specifically to cytosolic chaperonin (c-CPN) and transfers target proteins to it. Binds to nascent polypeptide chain and promotes folding in an environment in which there are many competing pathways for nonnative proteins.
Prefoldin subunit 4 (PFDN4, UniProt Q9NQP4). Binds specifically to cytosolic chaperonin (c-CPN) and transfers target proteins to it. Binds to nascent polypeptide chain and promotes folding in an environment in which there are many competing pathways for nonnative proteins.
Prefoldin subunit 5 (PFDN5, UniProt Q99471). Binds specifically to cytosolic chaperonin (c-CPN) and transfers target proteins to it. Binds to nascent polypeptide chain and promotes folding in an environment in which there are many competing pathways for nonnative proteins. Represses the transcriptional activity of MYC.
Prefoldin subunit 6 (PFDN6, UniProt O15212). Binds specifically to cytosolic chaperonin (c-CPN) and transfers target proteins to it. Binds to nascent polypeptide chain and promotes folding in an environment in which there are many competing pathways for nonnative proteins.
Prefoldin subunit 3 (VBP1, UniProt P61758). Binds specifically to cytosolic chaperonin (c-CPN) and transfers target proteins to it. Binds to nascent polypeptide chain and promotes folding in an environment in which there are many competing pathways for nonnative proteins.